ITGA11 (integrin, alpha 11)
Signalling relations curated in SPIKE. Organism: Homo sapiens.

- Member of: Integrin, alpha/beta1 (complex); Integrins, alpha (family)